The ferroptosis pathway and the inducers and inhibitors of ferroptosis
Small molecule probes for cellular death machines. Ying Li, et al. Curr Opin Chem Biol. ;39:74-82. PMC5581716, F2

The ferroptosis pathway and the inducers and inhibitors of ferroptosis. Ferroptosis is induced by iron-dependent accumulation of lethal lipid peroxidation products due to the disruption of the essential cellular antioxidative defense mechanism. Under normal conditions, the uptake of cystine through system xc− and the subsequent reduction of cystine to cysteine are critical for the synthesis of the major antioxidant GSH. GPx4, the major enzyme that detoxifies lipid ROS, converts GSH to oxidized glutathione and reduces lipid peroxides to their corresponding hydroxyl derivatives. On the other hand, ACLS4 (acyl-CoA synthetase long-chain family member 4) promotes the production of polyunsaturated fatty acids which may be converted to phospholipids sensitive to oxygenation by lipoxygenases (LOX12/15). The import and export of iron is mediated by TfR1 and Ferroportin respectively. Changes in iron transport can lead to iron overload that induces ferroptosis. Excessive iron in its labile form can catalyze the Fenton reaction to produce free radicals or act as cofactors for LOXs to promote ferroptosis through the Fenton reaction to generate lipid ROS. A series of ferroptosis inducers has been shown to interfere with the anti-oxidant network at different upstream events. Erastin, Glutamate, sorafenin and lanperisone inhibit cytstine uptake through system xc−, BSO blocks the biosynthesis of GSH, and RSL3 inactivate GPx4. Ferroptosis can also be inhibited by a variety of ferroptosis inhibitors. CPO, DFO, Deferasirox and deferiprone inhibit ferroptosis by chelating irons. NDGA, Zileuton, AA861, BW A4C and PD 146176 inhibit LOX 12/15. ROSI, PIO and TRO, known PPARγ agonists, inhibit ACSL4 and alleviate ferroptosis independent of PPARγ. Ferrostatins, Liproxstatins, trolox, α-tocopherol, BHT, β-carotene and Ebs function as antioxidants to protect cells from ferroptosis.

Candidate Homo sapiens genes, from OCR of the figure and alias matching: CPO, GPX4, TRO, SLC3A2, SLC7A11
